# S-Adenosyl-L-methionine + Reduced acceptor <=> 5'-Deoxyadenosin-5'-yl radical + L-Methionine + Acceptor
KEGG reaction R13373

[Equation]
S-Adenosyl-L-methionine + Reduced acceptor <=> 5'-Deoxyadenosin-5'-yl radical + L-Methionine + Acceptor

[Compounds]
S-Adenosyl-L-methionine (C00019, C15H22N6O5S)
Acceptor (C00028)
Reduced acceptor (C00030)
L-Methionine (C00073, C5H11NO2S)
5'-Deoxyadenosin-5'-yl radical (C22949, C10H10N5O3)

[Enzymes]
4'-phospho-dehydrooxetanocin synthase (EC 5.3.99.13)

[Comment]
the first step of two-step reaction (see R13375, R13373+R13374)
